Acetyl-CoA biosynthesis in Pseudomonas aeruginosa (strain ATCC 15692 / DSM 22644 / CIP 104116 / JCM 14847 / LMG 12228 / 1C / PRS 101 / PAO1)

Class: Metabolic intermediate biosynthesis

Sub-pathway: acetyl-CoA from acetate
Step 1 of 2: Acetate kinase, gene ackA (PA0836), UniProt Q9I5A4, EC 2.7.2.1
  acetate + ATP = acetyl phosphate + ADP [RHEA:11352]
  Cofactors: Mg(2+), Mn(2+)
  Location: Cytoplasm
  Function: Catalyzes the formation of acetyl phosphate from acetate and ATP. Can also catalyze the reverse reaction.
  Evidence for the pathway: by sequence model
Step 2 of 2: Phosphate acetyltransferase, gene pta (PA0835), UniProt Q9I5A5, EC 2.3.1.8
  acetyl-CoA + phosphate = acetyl phosphate + CoA [RHEA:19521] PMID:15231792
  Regulation: Activity is increased under anaerobic growth conditions.
  Location: Cytoplasm
